EC 2.1.1.118: columbamine O-methyltransferase

Reaction catalysed:
- columbamine + S-adenosyl-L-methionine = palmatine + S-adenosyl-L-homocysteine + H(+)
Comments:
- The product of this reaction is a protoberberine alkaloid that is widely distributed in the plant kingdom.
- Distinct in specificity from EC 2.1.1.88.
Class: Transferases (EC 2.-.-.-) > Transferring one-carbon groups (EC 2.1.-.-) > Methyltransferases (EC 2.1.1.-)
Rhea reactions: columbamine + S-adenosyl-L-methionine = palmatine + S-adenosyl-L-homocysteine + H(+) (RHEA:15373)
Pathways recorded on its proteins:
- Alkaloid biosynthesis; palmatine biosynthesis; palmatine from columbamine (1)

Swiss-Prot proteins (1 in 1 organisms):
- Coptis japonica (Japanese goldthread): Q8H9A8
